Purine nucleoside salvage in Homo sapiens (Human)

Class: Purine metabolism

Member: Purine nucleoside phosphorylase, gene PNP, UniProt P00491, EC 2.4.2.1
  inosine + phosphate = alpha-D-ribose 1-phosphate + hypoxanthine [RHEA:27646] PMID:23438750, PMID:9305964
  guanosine + phosphate = alpha-D-ribose 1-phosphate + guanine [RHEA:13233] PMID:9305964
  2'-deoxyguanosine + phosphate = 2-deoxy-alpha-D-ribose 1-phosphate + guanine [RHEA:27738]
  2'-deoxyinosine + phosphate = 2-deoxy-alpha-D-ribose 1-phosphate + hypoxanthine [RHEA:27750]
  Regulation: Inhibited by 5'-deaza-1'-aza-2c-deoxy-1'-(9-methylene)-Immucilin-G (DADMe-ImmG).
  Location: Cytoplasm, cytosol
  Function: Catalyzes the phosphorolytic breakdown of the N-glycosidic bond in the beta-(deoxy)ribonucleoside molecules, with the formation of the corresponding free purine bases and pentose-1-phosphate (PubMed:23438750, PubMed:3029074, PubMed:9305964). Preferentially acts on 6-oxopurine nucleosides including inosine and guanosine (PubMed:9305964).
  Evidence for the pathway: experimental (PMID:9305964)
